RHEA:55044: (3E,5Z)-tetradecadienoyl-CoA + H2O = (3E,5Z)-tetradecadienoate + CoA + H(+)

Participants:
- (3E,5Z)-tetradecadienoyl-CoA [(3E,5Z)-tetradecadienoyl-CoA(4−)]: CHEBI:71586; formula C35H54N7O17P3S, charge -4; SMILES CCCCCCCC/C=C\C=C\CC(=O)SCCNC(=O)CCNC(=O)[C@H](O)C(C)(C)COP(=O)([O-])OP(=O)([O-])OC[C@H]1O[C@@H](n2cnc3c(N)ncnc32)[C@H](O)[C@@H]1OP(=O)([O-])[O-]
- H2O [water]: CHEBI:15377; formula H2O, charge 0; SMILES O
- (3E,5Z)-tetradecadienoate: CHEBI:71590; formula C14H23O2, charge -1; SMILES CCCCCCCC/C=C\C=C\CC(=O)[O-]
- CoA [coenzyme A(4−)]: CHEBI:57287; formula C21H32N7O16P3S, charge -4; SMILES CC(C)(COP(=O)([O-])OP(=O)([O-])OC[C@H]1O[C@@H](n2cnc3c(N)ncnc32)[C@H](O)[C@@H]1OP(=O)([O-])[O-])[C@@H](O)C(=O)NCCC(=O)NCCS
- H(+) [hydron]: CHEBI:15378; formula H, charge 1; SMILES [H+]
Reaction SMILES (left to right): CCCCCCCC/C=C\C=C\CC(=O)SCCNC(=O)CCNC(=O)[C@H](O)C(C)(C)COP(=O)([O-])OP(=O)([O-])OC[C@H]1O[C@@H](N2C=NC3=C2N=CN=C3N)[C@H](O)[C@@H]1OP(=O)([O-])[O-].[H]O[H]>>CCCCCCCC/C=C\C=C\CC(=O)[O-].CC(C)(COP(=O)([O-])OP(=O)([O-])OC[C@H]1O[C@@H](N2C=NC3=C2N=CN=C3N)[C@H](O)[C@@H]1OP(=O)([O-])[O-])[C@@H](O)C(=O)NCCC(=O)NCCS.[H+]
Status: approved, chemically balanced.
Gene Ontology function: GO:0052816 long-chain fatty acyl-CoA hydrolase activity
Cross-references: EcoCyc RXN0-5390; MetaCyc RXN0-5390
Specific form of: a long-chain fatty acyl-CoA + H2O = a long-chain fatty acid + CoA + H(+) (RHEA:67680)

Enzymes curated in Swiss-Prot (3 proteins, 2 organisms):
- Escherichia coli (strain K12): tesB, Acyl-CoA thioesterase 2 (P0AGG2; physiological direction left-to-right; experimental; PMID:14707139, PMID:18702504); fadM, Long-chain acyl-CoA thioesterase FadM (P77712; physiological direction left-to-right; experimental; PMID:18576672)
- Escherichia coli O157:H7: tesB, Acyl-CoA thioesterase 2 (P0AGG3; physiological direction left-to-right; by similarity)

Literature: PMID:18576672
